perfluorooctane sulfonic acid
Parus major, Comparative Toxicogenomics Database, MeSH C076994

Perfluorooctane sulfonic acid results in increased activity of protein:
- GPT (PMID 15982707)
